A human signalling or metabolic network element (an asterisk marks a variant)

## Definition
HGF -> MET -> GAB1 -> PI3K -> PIP3 -> AKT -| BAD

## Steps
1. HGF activates MET.
2. MET activates GAB1.
3. GAB1 activates PI3K (PIK3CA, PIK3CB, PIK3CD).
4. PI3K leads to PIP3 (Phosphatidylinositol-3, 4, 5-trisphosphate).
5. PIP3 activates AKT (AKT1, AKT2, AKT3).
6. AKT inhibits BAD.

## Metabolites
  Phosphatidylinositol-3,4,5-trisphosphate (C05981)

## Genes
  HGF; hepatocyte growth factor (GeneID 3082)
  MET; MET proto-oncogene, receptor tyrosine kinase (GeneID 4233)
  GAB1; GRB2 associated binding protein 1 (GeneID 2549)
  PIK3CA; phosphatidylinositol-4,5-bisphosphate 3-kinase catalytic subunit alpha (GeneID 5290)
  PIK3CB; phosphatidylinositol-4,5-bisphosphate 3-kinase catalytic subunit beta (GeneID 5291)
  PIK3CD; phosphatidylinositol-4,5-bisphosphate 3-kinase catalytic subunit delta (GeneID 5293)
  AKT1; AKT serine/threonine kinase 1 (GeneID 207)
  AKT2; AKT serine/threonine kinase 2 (GeneID 208)
  AKT3; AKT serine/threonine kinase 3 (GeneID 10000)
  BAD; BCL2 associated agonist of cell death (GeneID 572)

The network described above: HGF-MET-PI3K signaling pathway
KEGG network element N00043, Homo sapiens
Type: Reference

## Network maps
  Gastric cancer (nt06261)
  Hepatocellular carcinoma (nt06263)
  Renal cell carcinoma (nt06264)
  Non-small cell lung cancer (nt06266)
  PI3K signaling (cancer) (nt06214)

## Pathways
  PI3K-Akt signaling pathway (hsa04151)

## References
  Birchmeier C et al. Met, metastasis, motility and more. Nat Rev Mol Cell Biol 4:915-25 (2003) doi:10.1038/nrm1261
  Bradley CA et al. Targeting c-MET in gastrointestinal tumours: rationale, opportunities and challenges. Nat Rev Clin Oncol 14:562-576 (2017) doi:10.1038/nrclinonc.2017.40
  Meyer R et al. Heterogeneous kinetics of AKT signaling in individual cells are accounted for by variable protein concentration. Front Physiol 3:451 (2012) doi:10.3389/fphys.2012.00451
